Organism: Homo sapiens

Regulation collected from pathway and interaction resources:
1. Binding partners, no direction known: GCH1 [HPRD, SPIKE; PMID 16696853, 17145710]

Intercellular roles and location: intracellular

Target: RAB26
Identifier: Q9ULW5
Protein name: Ras-related protein Rab-26